Pathway figure: Hypothetical model of solid tumors cancer stem cells using breast cancer as an example
Paper: The cancer stem cell hypothesis: in search of definitions, markers, and relevance. Michail Shipitsin, et al. Lab Invest. ;88(5):459-463. PMC3702270, F1
Text mining of the figure suggests these Homo sapiens genes: SMN1, MME, MUC1, CD24

Caption: Hypothetical model of solid tumors cancer stem cells using breast cancer as an example. In the middle is a hypothetical differentiation pathway for normal mammary epithelial cells. Bipotential stem cells give rise to bipotential progenitors that can become committed myoepithelial or luminal progenitors differentiating into mature myoepithelial and luminal epithelial cells, respectively. During the differentiation process the self-renewal capacity of the cells gradually decreases. Cancer stem cells could potentially be derived from bipotential stem cells or from more differentiated cells that acquired self-renewal capabilities. Cancer stem cells, however, have restricted differentiation potential and only produce tumors with features of a particular lineage (eg, luminal or basal like).
